MNXR195934: flavan-3-ol:NADP+ oxidoreductase

Reaction: Ephdine (MNXM1369089) + 3 H(+) (MNXM1) + 2 NADPH (MNXM738702) = 2 NADP(+) (MNXM5) + (-)-epigallocatechin (MNXM6489)
Mass and charge balanced.
Compounds:
- Ephdine (MNXM1369089; seedM:cpd03505), C15H9O7, charge -1, SMILES O=C1C=C([O-])C=C2OC(C3=CC(O)=C(O)C(O)=C3)C(=O)C=C12
- H(+) (MNXM1; mnx:PROTON), H, charge 1, SMILES [H+]
- NADPH (MNXM738702; chebi:57783), C21H26N7O17P3, charge -4, SMILES NC(=O)C1=CN([C@@H]2O[C@H](COP(=O)([O-])OP(=O)([O-])OC[C@H]3O[C@@H](N4C=NC5=C4N=CN=C5N)[C@H](OP(=O)([O-])[O-])[C@@H]3O)[C@@H](O)[C@H]2O)C=CC1
- NADP(+) (MNXM5; chebi:58349), C21H25N7O17P3, charge -3, SMILES NC(=O)C1=CC=C[N+]([C@@H]2O[C@H](COP(=O)([O-])OP(=O)([O-])OC[C@H]3O[C@@H](N4C=NC5=C4N=CN=C5N)[C@H](OP(=O)([O-])[O-])[C@@H]3O)[C@@H](O)[C@H]2O)=C1
- (-)-epigallocatechin (MNXM6489; chebi:42255), C15H14O7, charge 0, SMILES OC1=CC2=C(C[C@@H](O)[C@@H](C3=CC(O)=C(O)C(O)=C3)O2)C(O)=C1
EC numbers: 1.3.1.77 (anthocyanidin reductase [(2R,3R)-flavan-3-ol-forming])

The same reaction in each source database:
- ModelSEED rxn11672 (flavan-3-ol:NADP+ oxidoreductase; AtANR; MtANR; R06543; anthocyanidin reductase; flavan-3-ol:NAD(P)+ oxidoreductase): 2 NADP + (-)-Epigallocatechin = 2 NADPH + 3 H+ + Ephdine
